Pathway figure: HOCI Probe CPP Induces the Differentiation of Human Dermal Fibroblasts into Vascular Endothelial Cells through PHD2/HIF-1A/HEY1 Signaling Pathway
Paper: HOCI Probe CPP Induces the Differentiation of Human Dermal Fibroblasts into Vascular Endothelial Cells through PHD2/HIF-1α/HEY1 Signaling Pathway. Xiaoling Cui, et al. Cells. 2022 Oct;11(19):3126. PMC9562224, F11
Possible Homo sapiens genes, matched automatically to the figure's text: HEY1, CPP, CDH5, VWF, KDR
Possible Mus musculus genes, matched automatically to the figure's text: Hif1a, Hey1, Cdh5, Vwf, Kdr

Caption: The mechanism of CPP-induced differentiation of HDFs into VECs. CPP can bind to HOCl, inhibiting the oxidation of PHD2 at cysteine 302, thereby inhibiting the activity of PHD2. The inhibition of PHD2 enzyme activity promotes the increased protein level of HIF-1α, which promotes the expression of HEY1, therefore, increases the expression of VEGF, FGF-2 and PDGF-BB, and induces the differentiation of HDFs into VECs.
